A biosynthetic gene cluster
Organism: Solanum lycopersicum (NCBI taxon 4081)
Biosynthetic class: other
Locus: GPC_000003970.1, positions 68007493-68031028. Evidence linking the locus to the compound: Knock-out studies; Heterologous expression; Gene expression correlated with compound production
Annotation: completeness unknown, quality questionable.

Genes, in cluster order
- LOC101248657 (XP_019067121.1): delta(12)-fatty-acid desaturase FAD2 isoform X2
- LOC101248657_rename1 (XP_004252862.1): delta(12)-fatty-acid desaturase FAD2 isoform X1
- LOC101268663 (XP_004252845.1): protein ECERIFERUM 1
- LOC101268370 (XP_004252844.1): uncharacterized protein LOC101268370. predicted role: biosynthetic, additional; domain order PKS_KR

References: PMID 31923394, doi:10.1016/j.jep.2007.05.005, doi:10.1016/j.cell.2019.11.037

This cluster makes falcarindiol (MIBiG BGC0002404).

Compounds
- falcarindiol: also called (+)-(3R, 8S)-Falcarindiol; C17H24O2, 260.1776 Da; class Fatty acid; SMILES CCCCCCC/C=C\[C@@H](C#CC#C[C@@H](C=C)O)O; bioactivity: antiinflammatory, antibacterial; structure evidence: NMR [doi:10.1016/j.jep.2007.05.005, PMID 31923394]; database ids pubchem:5281148